Curated chemical-gene interactions, Comparative Toxicogenomics Database
Organism: Rattus norvegicus

The compound results in decreased expression of protein:
- Il1b, Il6, Tnf (PMID 19019215)

Interactions in context:
- Methotrexate promotes the reaction [the compound results in decreased expression of IL1B protein] (PMID 19019215)
- Methotrexate promotes the reaction [the compound results in decreased expression of IL6 protein] (PMID 19019215)
- Methotrexate promotes the reaction [the compound results in decreased expression of TNF protein] (PMID 19019215)

Compound: T 614 (MeSH C077313)
